MNXR122752: reaction in the MetaNetX namespace

Reaction: 2 a reduced two electron carrier (MNXM36) + all-trans-4,4'-diaponeurosporene (MNXM729587) + 2 O2 (MNXM735438) = 4,4'-diaponeurosporenal (MNXM6856) + 2 Acceptor (MNXM8975) + 3 H2O (WATER)
Not balanced or not checked.
EC numbers: 1.14.99.M5

The same reaction in each source database:
- MetaCyc RXN-9306: all-trans-4,4'-diaponeurosporene + 2 dioxygen + 2 a reduced two electron carrier => 4,4'-diaponeurosporenal + 3 H2O + 2 an oxidized electron carrier
- ModelSEED rxn44781: 2 O2 + 4,4'-Diaponeurosporene + 2 Donor-H2 = 3 H2O + 4,4'-Diaponeurosporen-4-al + 2 Acceptor
